fumaric acid
Sus scrofa, Comparative Toxicogenomics Database, MeSH C032005

Effects on cell and tissue processes:
- [deoxynivalenol affects carboxylic acid metabolic process] which affects the abundance of fumaric acid, in Jejunum, Enterocytes, Cell Line (PMID 37257635)
